A human gene variant entry

[Variations]
- mutations; OmimVar: 120650

[Networks]
- TCR/BCR signaling (nt06537)

[Diseases]
- Common variable immunodeficiency (H00088)

This variant is CR2 mutation.
KEGG variant 1380v1, Homo sapiens
Type: Loss of function
Gene: CR2  complement receptor type 2 isoform 2 precursor

[References]
- Thiel J et al. Genetic CD21 deficiency is associated with hypogammaglobulinemia. J Allergy Clin Immunol 129:801-810.e6 (2012) doi:10.1016/j.jaci.2011.09.027
